Relations of Homo sapiens SNHG32 in Comparative Toxicogenomics Database, through Pathway Commons
Gene-to-gene relations here were derived automatically, often by joining two papers through a shared chemical. They need not mean that one gene acts on the other.

SNHG32 has its state changed by AQP7 [PMID 11972053, 32406909]; AQP9 [PMID 11972053, 19341753, 32406909]; AS3MT [PMID 28537708, 32406909]; CTSL [PMID 23968587, 32406909]; GSTO1 [PMID 16930657, 32406909]; PNP [PMID 12928150, 19248796, 32406909]; SLCO1B1 [PMID 16479312, 32406909].
SNHG32 is affected by (-)-epigallocatechin 3-gallate [PMID 22079256]; 1,1,1-Trichloro-2-(o-chlorophenyl)-2-(p-chlorophenyl)ethane [PMID 19371625]; 2,2',4,4'-Tetrabromodiphenyl ether [PMID 19095052]; 2,3-dimethoxynaphthalene-1,4-dione [PMID 17547211]; AM-251 [PMID 16500647]; Arsenic [PMID 25304211, 32525701]; Arsenic Trioxide [PMID 17547211]; DDT [PMID 25014179]; Lactic Acid [PMID 30851411]; N(alpha)-methyl-L-tryptophan [PMID 31054353]; Resveratrol [PMID 19371625]; aflatoxin B1 [PMID 27153756]; aristolochic acid A [PMID 33212167]; arsenite(3-) [PMID 32406909]; bisphenol A [PMID 19371625, 30903817]; chloropicrin [PMID 26352163]; cisplatin [PMID 27594783]; crocidolite asbestos [PMID 29523930]; cyclosporin A [PMID 20106945, 25562108, 27989131]; dexamethasone [PMID 25047013]; disodium selenite [PMID 18175754]; doxorubicin [PMID 29803840]; ethyl methanesulfonate [PMID 23649840]; formaldehyde [PMID 23649840]; genistein [PMID 19371625].
SNHG32 is affected by hydrogen peroxide [PMID 20044591]; lead(0) [PMID 28903495]; menadione [PMID 20044591]; methyl methanesulfonate [PMID 23649840]; paracetamol [PMID 21420995, 29067470]; perfluorononanoic acid [PMID 32588087]; potassium chromate [PMID 22079256]; quercetin [PMID 21632981]; sodium arsenite [PMID 28595984, 34032870]; sunitinib [PMID 31533062]; temozolomide [PMID 31758290]; thapsigargin [PMID 22378314, 29453283]; tunicamycin [PMID 22378314, 29453283]; valproic acid [PMID 23179753, 24935251, 25192806, 25979313, 28001369, 29154799]; zearalenone [PMID 19371625].
SNHG32 is in a complex with G3BP1.